A drug

[Properties]
  Formula: C18H29NO3. HCl
  Exact mass: 343.1914
  Mol weight: 343.89

[Efficacy]
  Antiglaucoma, Antihypertensive, Vasodilator, beta1-Adrenergic receptor antagonist

[Diseases]
  Chronic open-angle glaucoma
  Hypertension

[Targets]
  ADRB1

[Pathways of the targets]
  Calcium signaling pathway (hsa04020)
  cGMP-PKG signaling pathway (hsa04022)
  cAMP signaling pathway (hsa04024)
  Neuroactive ligand-receptor interaction (hsa04080)
  Adrenergic signaling in cardiomyocytes (hsa04261)

[Class]
  Cardiovascular agent
  DG01466  Adrenergic receptor antagonist
  DG01464  beta-Adrenergic receptor antagonist (Beta blocker)
  DG01461  beta1-Adrenergic receptor antagonist
  DG03231  Antihypertensive
  Ophthalmic agent
  DG03201  Intraocular pressure lowering agent

Name of this drug: Betaxolol hydrochloride (JP18/USP)
KEGG drug D00598
Also called: Betoptic (TN); Kerlone (TN)

[Classification]
  Anatomical Therapeutic Chemical (ATC) classification > C CARDIOVASCULAR SYSTEM > C07 BETA BLOCKING AGENTS > C07A BETA BLOCKING AGENTS > C07AB Beta blocking agents, selective > C07AB05 Betaxolol
  Anatomical Therapeutic Chemical (ATC) classification > S SENSORY ORGANS > S01 OPHTHALMOLOGICALS > S01E ANTIGLAUCOMA PREPARATIONS AND MIOTICS > S01ED Beta blocking agents > S01ED02 Betaxolol
  USP drug classification > Cardiovascular Agents > Beta-adrenergic Blocking Agents > Beta-1 Selective > Betaxolol
  USP drug classification > Ophthalmic Agents > Intraocular Pressure Lowering Agents > Beta-adrenergic Blocking Agents, Ophthalmic > Betaxolol
  Therapeutic category of drugs in Japan > 1  Agents affecting nervous system and sensory organs > 13  Agents affecting sensory organs > 131  Ophthalmic agents > 1319  Others
  Therapeutic category of drugs in Japan > 2  Agents affecting individual organs > 21  Cardiovascular agents > 214  Antihypertensives > 2149  Others
  Drug groups > Cardiovascular agent > DG01466  Adrenergic receptor antagonist > DG01464  beta-Adrenergic receptor antagonist (Beta blocker) > DG01461  beta1-Adrenergic receptor antagonist > DG00315  Betaxolol
  Drug groups > Cardiovascular agent > DG03231  Antihypertensive > DG00315  Betaxolol
  Drug groups > Ophthalmic agent > DG03201  Intraocular pressure lowering agent > DG00315  Betaxolol
  Drug classes > Cardiovascular agent > DG03231  Antihypertensive
  Drug classes > Ophthalmic agent > DG03201  Intraocular pressure lowering agent
  Target-based classification of drugs > G Protein-coupled receptors > Rhodopsin family > Adrenaline > ADRB1
  Drugs listed in the Japanese Pharmacopoeia > Chemicals

[Comment]
  Propranolol derivative
  Therapeutic category: 1319 2149
  ATC code: C07AB05 S01ED02
  Chemical structure group: DG00315
  Product (DG00315): D00598<JP/US>

[Cross-references]
  CAS: 63659-19-8
  PubChem: 7847664
  LigandBox: D00598
  NIKKAJI: J277.867J
